Regulon: sigM regulon
Species: Mycobacterium tuberculosis H37Rv
Database: CoryneRegNet 7
Regulator gene: Rv3911, ECF RNA polymerase sigma factor SigM

Activated targets (2):
Operon starting at Rv2514c
  - Rv2515c, hypothetical protein: experimental (Minch et al. 2015), PMID 25581030
- Rv3906c, hypothetical protein: experimental (Minch et al. 2015), PMID 25581030
